RHEA:29667: H2O(in) = H2O(out)

Participants:
- H2O [water] (inside): CHEBI:15377; formula H2O, charge 0; SMILES O
- H2O [water] (outside): CHEBI:15377; formula H2O, charge 0; SMILES O
Reaction SMILES (left to right): [H]O[H]>>[H]O[H]
Status: approved, transport across a membrane, chemically balanced.
Cross-references: Reactome R-HSA-432010.3; Reactome R-HSA-432054.3; Reactome R-HSA-432065.3; Reactome R-HSA-432067.3; Reactome R-HSA-445714.3; Reactome R-HSA-507868.5; Reactome R-HSA-507870.5; EcoCyc TRANS-RXN-145; MetaCyc TRANS-RXN-145

Enzymes curated in Swiss-Prot (148 proteins, 62 organisms):
- Bos taurus (Bovine): AQP4, Aquaporin-4 (O77750; by similarity); MIP, Lens fiber major intrinsic protein (P06624; experimental; PMID:23893133, PMID:30790544); AQP1, Aquaporin-1 (P47865; by similarity); AQP2, Aquaporin-2 (P79099; by similarity); AQP3, Aquaporin-3 (Q08DE6; by similarity); CLDN15, Claudin-15 (Q2KIY2; by similarity); CLDN2, Claudin-2 (Q765P1; by similarity)
- Equus caballus (Horse): AQP11, Aquaporin-11 (F6S3G9; experimental; PMID:27107718); AQP2, Aquaporin-2 (P79165; by similarity)
- Escherichia coli (strain K12): aqpZ, Aquaporin Z (P60844; physiological direction left-to-right and right-to-left; experimental; PMID:10400575, PMID:10518952, PMID:11493683)
- Homo sapiens (Human): AQP7B, Putative aquaporin-7B (A0A075B734; by similarity); AQP12B, Putative aquaporin-12B (A6NM10; by similarity); AQP7, Aquaporin-7 (O14520; experimental; PMID:30420639, PMID:30423801, PMID:36737436, PMID:9405233); AQP9, Aquaporin-9 (O43315; experimental; PMID:30420639, PMID:9514918); AQP8, Aquaporin-8 (O94778; experimental; PMID:15948717, PMID:18948439, PMID:26972385); AQP1, Aquaporin-1 (P29972; experimental; PMID:35835865, PMID:36949749, PMID:8584435); MIP, Lens fiber major intrinsic protein (P30301; experimental; PMID:24120416); AQP2, Aquaporin-2 (P41181; experimental; PMID:15509592, PMID:7510718, PMID:7524315, PMID:8140421, PMID:8584435); AQP5, Aquaporin-5 (P55064; experimental; PMID:18768791, PMID:23867895, PMID:8621489); AQP4, Aquaporin-4 (P55087; experimental; PMID:37143309); CLDN15, Claudin-15 (P56746; experimental; PMID:31188544); CLDN2, Claudin-2 (P57739; experimental; PMID:20460438); AQP6, Aquaporin-6 (Q13520; experimental; PMID:8812490); AQP12A, Putative aquaporin-12A (Q8IXF9; by similarity); AQP11, Aquaporin-11 (Q8NBQ7; experimental; PMID:24845055, PMID:24918044); AQP3, Aquaporin-3 (Q92482; experimental; PMID:12239222, PMID:30420639); AQP10, Aquaporin-10 (Q96PS8; experimental; PMID:11573934, PMID:12084581, PMID:21733844, PMID:23382902, PMID:30420639)
- Laccaria bicolor (Bicoloured deceiver) (Laccaria laccata var. bicolor): AQP1, Aquaporin-1 (I1Z8E5; experimental; PMID:25323307); AQP3, Aquaporin-3 (I1Z8E6; experimental; PMID:25323307); AQP5, Aquaporin-5 (I1Z8E7; experimental; PMID:25323307); AQP6, Aquaporin-6 (I1Z8E8; experimental; PMID:25323307); AQP7-1, Aquaporin-7-1 (I1Z8E9; experimental; PMID:25323307); AQP7-2, Aquaporin-7-2 (I1Z8F0; experimental; PMID:25323307)
- Laccaria bicolor (strain S238N-H82 / ATCC MYA-4686) (Bicoloured deceiver) (Laccaria laccata var. bicolor): Lacbi1:247946, Aquaporin Lacbi1:247946 (B0D4E4; experimental; PMID:21352231); Lacbi1:317173, Aquaporin Lacbi1:317173 (B0D4J9; experimental; PMID:21352231); Lacbi1:233199, Aquaporin Lacbi1:233199 (B0D4K0; curator inference; PMID:21352231); Lacbi1:387054, Aquaporin Lacbi1:387054 (B0DAC6; experimental; PMID:21352231); Lacbi1:391485, Aquaporin Lacbi1:391485 (B0DLE4; experimental; PMID:21352231); Lacbi1:392091, Aquaporin Lacbi1:392091 (B0DMR6; experimental; PMID:21352231)
- Mus musculus (Mouse): Aqp7, Aquaporin-7 (O54794; by similarity); Cldn2, Claudin-2 (O88552; curator inference; PMID:25068494, PMID:28618266); Mip, Lens fiber major intrinsic protein (P51180; by similarity); Aqp4, Aquaporin-4 (P55088; by similarity); Aqp2, Aquaporin-2 (P56402; experimental; PMID:10191086); Aqp8, Aquaporin-8 (P56404; experimental; PMID:15647389, PMID:15948717, PMID:16624991, PMID:21117174, PMID:9388476); Aqp1, Aquaporin-1 (Q02013; by similarity); Aqp11, Aquaporin-11 (Q8BHH1; experimental; PMID:21118806, PMID:21251984); Aqp6, Aquaporin-6 (Q8C4A0; by similarity); Aqp3, Aquaporin-3 (Q8R2N1; by similarity); Aqp9, Aquaporin-9 (Q9JJJ3; curator inference; PMID:22081610); Aqp5, Aquaporin-5 (Q9WTY4; by similarity); Cldn15, Claudin-15 (Q9Z0S5; by similarity)
- Ovis aries (Sheep): AQP2, Aquaporin-2 (O62735; by similarity); AQP1, Aquaporin-1 (P56401; by similarity); MIP, Lens fiber major intrinsic protein (Q6J8I9; experimental; PMID:23893133); AQP5, Aquaporin-5 (Q866S3; by similarity)
- Plasmodium berghei (strain Anka): AQP, Aquaglyceroporin (A0A509APT1; experimental; PMID:17284593); AQP2, Aquaporin-2 (A0A509AUY5; by similarity)
- Plasmodium falciparum (isolate 3D7): AQP, Aquaglyceroporin (Q8II36; experimental; PMID:11729204)
- Rattus norvegicus (Rat): Cldn15, Claudin-15 (D3ZQJ0; by similarity); Mip, Lens fiber major intrinsic protein (P09011; by similarity); Aqp1, Aquaporin-1 (P29975; by similarity); Aqp2, Aquaporin-2 (P34080; experimental; PMID:7508187, PMID:8429910); Aqp3, Aquaporin-3 (P47862; experimental; PMID:7517548, PMID:7526388); Aqp4, Aquaporin-4 (P47863; by similarity); Aqp5, Aquaporin-5 (P47864; experimental; PMID:7530250, PMID:8621489); Aqp7, Aquaporin-7 (P56403; experimental; PMID:9252401); Aqp8, Aquaporin-8 (P56405; experimental; PMID:12774023, PMID:15749715, PMID:15948717, PMID:16177191, PMID:16624991, PMID:17189259, PMID:18059526, PMID:20132793, PMID:31372390, PMID:33892285, PMID:9299432, PMID:9374520); Aqp9, Aquaporin-9 (P56627; experimental; PMID:10205677); Aqp11, Aquaporin-11 (Q8CHM1; by similarity); Aqp6, Aquaporin-6 (Q9WTY0; curator inference; PMID:10647010)
- Rhizophagus irregularis (Arbuscular mycorrhizal fungus) (Glomus intraradices): AQPF1, Aquaporin-1 (I3W9F6; experimental; PMID:23157494); AQPF2, Aquaglyceroporin-2 (I3W9F7; experimental; PMID:23157494)
- Rhizopus delemar (strain RA 99-880 / ATCC MYA-4621 / FGSC 9543 / NRRL 43880) (Mucormycosis agent) (Rhizopus arrhizus var. delemar): AQP1, Aquaporin-1 (I1CR68; experimental; PMID:26959825); AQP2, Aquaporin-2 (I1CS06; experimental; PMID:26959825)
- Toxoplasma gondii (strain ATCC 50611 / Me49): AQP, Aquaglyceroporin (A0A125YZH9; experimental; PMID:14675763)
- Trypanosoma brucei brucei: AQP3, Aquaglyceroporin-3 (Q6ZXT2; experimental; PMID:15294911); AQP2, Aquaglyceroporin-2 (Q6ZXT3; experimental; PMID:15294911); AQP1, Aquaglyceroporin-1 (Q6ZXT4; experimental; PMID:15294911)
- Agrobacterium fabrum (strain C58 / ATCC 33970) (Agrobacterium tumefaciens (strain C58)): aqpZ1, Aquaporin Z 1 (Q8UI24; physiological direction left-to-right and right-to-left; by sequence model); aqpZ2, Aquaporin Z 2 (Q8UJW4; physiological direction left-to-right and right-to-left; by sequence model)
- Amblysomus hottentotus (Hottentot golden mole): AQP2, Aquaporin-2 (O77697; by similarity)
- Bordetella bronchiseptica (strain ATCC BAA-588 / NCTC 13252 / RB50) (Alcaligenes bronchisepticus): aqpZ, Aquaporin Z (Q7WKG2; physiological direction left-to-right and right-to-left; by sequence model)
- Bordetella parapertussis (strain 12822 / ATCC BAA-587 / NCTC 13253): aqpZ, Aquaporin Z (Q7W917; physiological direction left-to-right and right-to-left; by sequence model)
- Botrytis cinerea (strain B05.10) (Noble rot fungus) (Botryotinia fuckeliana): AQP7, Aquaporin-7 (A0A384J409; curator inference; PMID:26527167); AQP2, Aquaporin-2 (A0A384J441; curator inference; PMID:26527167); AQP5, Aquaporin-5 (A0A384J983; curator inference; PMID:26527167); AQP6, Aquaporin-5 (A0A384JGJ4; curator inference; PMID:26527167); AQP1, Aquaporin-1 (A0A384JL97; curator inference; PMID:26527167); AQP8, Aquaporin-8 (A0A384JP03; curator inference; PMID:26527167); AQP4, Aquaglyceroporin-4 (A0A384JPP3; curator inference; PMID:26527167); AQP9, Aquaglyceroporin-9 (A0A384JSZ0; curator inference; PMID:26527167)
- Bradyrhizobium diazoefficiens (strain JCM 10833 / BCRC 13528 / IAM 13628 / NBRC 14792 / USDA 110): aqpZ, Aquaporin Z (Q89EG9; physiological direction left-to-right and right-to-left; by sequence model)
- Brucella abortus (strain 2308): aqpZ, Aquaporin Z (Q2YR68; physiological direction left-to-right and right-to-left; by sequence model)
- Brucella abortus biovar 1 (strain 9-941): aqpZ, Aquaporin Z (P0C112; physiological direction left-to-right and right-to-left; by sequence model)
- Brucella melitensis biotype 1 (strain ATCC 23456 / CCUG 17765 / NCTC 10094 / 16M): aqpZ, Aquaporin Z (Q9L772; physiological direction left-to-right and right-to-left; by sequence model)
- Brucella suis biovar 1 (strain 1330): aqpZ, Aquaporin Z (Q8FY85; physiological direction left-to-right and right-to-left; by sequence model)
- Canis lupus familiaris (Dog) (Canis familiaris): MIP, Lens fiber major intrinsic protein (A2IBY8; by similarity); AQP2, Aquaporin-2 (P79144; by similarity); CLDN2, Claudin-2 (Q95KM6; by similarity); AQP1, Aquaporin-1 (Q9N2J4; by similarity)
- Cavia porcellus (Guinea pig): MIP, Lens fiber major intrinsic protein (Q6RZ07; by similarity)
- Chromobacterium violaceum (strain ATCC 12472 / DSM 30191 / JCM 1249 / CCUG 213 / NBRC 12614 / NCIMB 9131 / NCTC 9757 / MK): aqpZ, Aquaporin Z (Q7NU39; physiological direction left-to-right and right-to-left; by sequence model)
- Dasypus novemcinctus (Nine-banded armadillo): AQP2, Aquaporin-2 (P79164; by similarity)
- Dipodomys merriami (Merriam's kangaroo rat): AQP4, Aquaporin-4 (Q923J4; by similarity)
- Dugong dugon (Dugong) (Trichechus dugon): AQP2, Aquaporin-2 (O77714; by similarity)
- Elephas maximus (Indian elephant): AQP2, Aquaporin-2 (P79168; by similarity)
- Erinaceus europaeus (Western European hedgehog): AQP2, Aquaporin-2 (O77722; by similarity)
- Escherichia coli O157:H7: aqpZ, Aquaporin Z (Q8X6K6; physiological direction left-to-right and right-to-left; by sequence model)
- Escherichia coli O6:H1 (strain CFT073 / ATCC 700928 / UPEC): aqpZ, Aquaporin Z (P60845; physiological direction left-to-right and right-to-left; by sequence model)
- Flavobacterium johnsoniae (Cytophaga johnsonae): aqpZ, Aquaporin Z (Q7WVD3; physiological direction left-to-right and right-to-left; by sequence model)
- Gallus gallus (Chicken): MIP, Lens fiber major intrinsic protein (P28238; by similarity)
- Gibberella zeae (strain ATCC MYA-4620 / CBS 123657 / FGSC 9075 / NRRL 31084 / PH-1) (Wheat head blight fungus) (Fusarium graminearum): FgAQP2, Probable aquaglyceroporin-2 (I1RHJ1; curator inference; PMID:29502265); FgAQP4, Probable aquaglyceroporin-4 (I1RIY3; curator inference; PMID:29502265); FgAQP1, Aquaporin-1 (V6QVS3; curator inference; PMID:29502265); FgAQP3, Probable aquaporin-3 (V6R6F0; curator inference; PMID:29502265); FgAQP5, Probable aquaporin-5 (V6RVB4; curator inference; PMID:29502265)
- Gloeobacter violaceus (strain ATCC 29082 / PCC 7421): aqpZ, Aquaporin Z (Q7NNP3; physiological direction left-to-right and right-to-left; by sequence model)
- Lithobates pipiens (Northern leopard frog) (Rana pipiens): MIP, Lens fiber major intrinsic protein (Q06019; by similarity)
- Macaca fascicularis (Crab-eating macaque) (Cynomolgus monkey): AQP7, Aquaporin-7 (Q4R691; by similarity)
- Macroscelides proboscideus (Short-eared elephant shrew): AQP2, Aquaporin-2 (P79803; by similarity)
- Milnesium tardigradum (Water bear) (Tardigrade): AQP2, Aquaporin-2 (G5CTF9; by similarity); AQP9, Aquaporin-9 (G5CTG6; curator inference; PMID:23761966); AQP11, Aquaporin-11 (G5CTG8; curator inference; PMID:23761966)
- Notomys alexis (Spinifex hopping mouse): AQP8, Aquaporin-8 (Q5I4F8; by similarity); AQP4, Aquaporin-4 (Q5I4F9; by similarity)
- Orycteropus afer (Aardvark): AQP2, Aquaporin-2 (P79200; by similarity)
- Oryctolagus cuniculus (Rabbit): MIP, Lens fiber major intrinsic protein (A4L9J0; by similarity); AQP2, Aquaporin-2 (P79213; by similarity)
- Photorhabdus laumondii subsp. laumondii (strain DSM 15139 / CIP 105565 / TT01) (Photorhabdus luminescens subsp. laumondii): aqpZ, Aquaporin Z (Q7N5C1; physiological direction left-to-right and right-to-left; by sequence model)
- Plasmodium falciparum (isolate NF54): AQP2, Aquaporin-2 (W7KGE5; by similarity)
- Pongo abelii (Sumatran orangutan) (Pongo pygmaeus abelii): AQP1, Aquaporin-1 (Q5R819; by similarity)
- Procavia capensis habessinica (Abyssinian hyrax): AQP2, Aquaporin-2 (P79229; by similarity)
- Pseudomonas aeruginosa (strain ATCC 15692 / DSM 22644 / CIP 104116 / JCM 14847 / LMG 12228 / 1C / PRS 101 / PAO1): aqpZ, Aquaporin Z (Q9HWZ3; physiological direction left-to-right and right-to-left; by sequence model)
- Pseudomonas putida (strain ATCC 47054 / DSM 6125 / CFBP 8728 / NCIMB 11950 / KT2440): aqpZ, Aquaporin Z (Q88F17; physiological direction left-to-right and right-to-left; by sequence model)
- Rhizobium meliloti (strain 1021) (Ensifer meliloti) (Sinorhizobium meliloti): aqpZ1, Aquaporin Z 1 (Q92NM3; physiological direction left-to-right and right-to-left; by sequence model); aqpZ2, Aquaporin Z 2 (Q92ZW9; physiological direction left-to-right and right-to-left; by sequence model)
- Rhodopseudomonas palustris (strain ATCC BAA-98 / CGA009): aqpZ, Aquaporin Z (P60925; physiological direction left-to-right and right-to-left; by sequence model)
- Shewanella oneidensis (strain ATCC 700550 / JCM 31522 / CIP 106686 / LMG 19005 / NCIMB 14063 / MR-1): aqpZ, Aquaporin Z (Q8EHC1; physiological direction left-to-right and right-to-left; by sequence model)
- Shigella flexneri: aqpZ, Aquaporin Z (O68874; physiological direction left-to-right and right-to-left; by sequence model)
- Sus scrofa (Pig): AQP5, Aquaporin-5 (A8W649; by similarity); AQP3, Aquaporin-3 (A9Y006; by similarity); AQP1, Aquaporin-1 (Q6PQZ1; by similarity)
- Synechocystis sp. (strain ATCC 27184 / PCC 6803 / Kazusa): aqpZ, Aquaporin Z (P73809; physiological direction left-to-right and right-to-left; by sequence model)
- Talpa europaea (European mole): AQP2, Aquaporin-2 (O77740; by similarity)
- Vibrio parahaemolyticus serotype O3:K6 (strain RIMD 2210633): aqpZ, Aquaporin Z (Q87MQ5; physiological direction left-to-right and right-to-left; by sequence model)
- Vibrio vulnificus (strain CMCP6): aqpZ, Aquaporin Z (Q8DB17; physiological direction left-to-right and right-to-left; by sequence model)
- Vibrio vulnificus (strain YJ016): aqpZ, Aquaporin Z (Q7MIV9; physiological direction left-to-right and right-to-left; by sequence model)

Literature: PMID:11493683, PMID:10400575, PMID:14701836, PMID:10518952, PMID:15948717, PMID:9837877
